# Has2
Organism: Mus musculus
Protein name: Hyaluronan synthase 2

Ligands in cell-cell communication lists:
- Hmmr (Hyaluronan mediated motility receptor): listed by Baccin 2020, OmniPath ligrecextra; most lists have ligand and receptor the other way round; membrane ligand; curators' verdict: not expressed; PMID 1376732
- Cd44 (CD44 antigen): listed by Baccin 2020; most lists have ligand and receptor the other way round; membrane ligand; curators' verdict: not expressed